A lipid-related gene of Homo sapiens (LIPID MAPS Proteome Database).

EC Number: 2.3.1.51
Summary: This gene encodes an enzyme that converts lysophosphatidic acid (LPA) into phosphatidic acid (PA). LPA and PA are two phospholipids involved in signal transduction and in lipid biosynthesis in cells. This enzyme localizes to the endoplasmic reticulum. This gene is located in the class III region of the human major histocompatibility complex. Alternative splicing results in two transcript variants encoding the same protein. [provided by RefSeq, Jul 2008]
Catalytic Activity: Acyl-CoA + 1-acyl-sn-glycerol 3-phosphate = CoA + 1,2-diacyl-sn-glycerol 3-phosphate.
Function: Converts lysophosphatidic acid (LPA) into phosphatidic acid by incorporating an acyl moiety at the sn-2 position of the glycerol backbone.
Pathway: Phospholipid metabolism; CDP-diacylglycerol biosynthesis; CDP-diacylglycerol from sn-glycerol 3-phosphate: step 2/3.
Similarity: Belongs to the 1-acyl-sn-glycerol-3-phosphate acyltransferase family.
Subcellular Location: Endoplasmic reticulum membrane ; Multi-pass membrane protein .
Tissue Specificity: Widely expressed. Expressed in adipose tissue and at high levels in testis and pancreas. Expressed at lower levels in tissues such as heart, brain, placenta, kidney, lung, spleen, thymus, prostate, ovary, intestine, colon, leukocyte and liver.
KEGG pathways: Fat digestion and absorption
Reactome pathways: ChREBP activates metabolic gene expression; Synthesis of PA
GO function: 1-acylglycerol-3-phosphate O-acyltransferase activity (IGI)
GO process: CDP-diacylglycerol biosynthetic process (IEA); cellular lipid metabolic process (TAS); energy reserve metabolic process (TAS); glycerophospholipid biosynthetic process (TAS); phosphatidic acid biosynthetic process (IGI); phospholipid metabolic process (TAS); positive regulation of cellular metabolic process (TAS); positive regulation of cytokine production (IMP); positive regulation of cytokine-mediated signaling pathway (IC); small molecule metabolic process (TAS); triglyceride biosynthetic process (TAS)
GO component: endoplasmic reticulum (TAS); endoplasmic reticulum membrane (TAS); integral component of membrane (IEA); membrane (IDA)
Domains: 1-acyl-sn-glycerol-3-phosphate acyltransferase; Phospholipid/glycerol acyltransferase

Name of this entry: AGPAT1, 1-acylglycerol-3-phosphate O-acyltransferase 1 (Homo sapiens).